# Toll-like receptor 10 (gene TLR10, UniProt Q9BXR5, HMDBP12383)

Organism: Homo sapiens
Specific function: Participates in the innate immune response to microbial agents. Acts via MYD88 and TRAF6, leading to NF-kappa-B activation, cytokine secretion and the inflammatory response (By similarity).
Domains: LRR_1 (PF00560), TIR (PF01582), LRR_8 (PF13855)

## Gene Ontology
Biological process: toll-like receptor 10 signaling pathway; toll-like receptor signaling pathway; positive regulation of inflammatory response; MyD88-dependent toll-like receptor signaling pathway; innate immune response; regulation of cytokine production; immune response; inflammatory response
Cellular component: membrane; integral to plasma membrane; plasma membrane
Molecular function: identical protein binding; NAD+ nucleotidase, cyclic ADP-ribose generating; transmembrane signaling receptor activity; NAD(P)+ nucleosidase activity; signaling receptor activity

## References
PMID 14702039, PMID 15489334, PMID 12975309, PMID 18810425, PMID 11267672, PMID 19924287, PMID 18332149